A drug

Properties
Type: Cellular therapy product

Efficacy
Antineoplastic

Name of this drug: Carlecortemcel-L (USAN)
KEGG drug D09405
Also called: StemEx (TM)

Comment
A suspension of human umbilical cord blood -derived
Treatment of high risk hematologic malignancies

Cross-references
PubChem: 96026085
